Citric Acid Cycle in Escherichia coli O139:H28 str. E24377A
Subsystem of iEcE24377_1341, a genome-scale metabolic model of Escherichia coli O139:H28 str. E24377A. It holds 14 reactions and 21 genes.

reaction | equation | compartment | EC | gene rule | PMID
Fumarate reductase | 2-Demethylmenaquinol 8 + Fumarate → 2-Demethylmenaquinone 8 + Succinate | cytosol | 1.3.99.1 | frdD and frdC and frdB and frdA | -
Succinyl-CoA synthetase (ADP-forming) | ATP + CoA + Succinate ⇌ ADP + Phosphate + Succinyl-CoA | cytosol | 6.2.1.5 | sucC and sucD | -
Fumarase | Fumarate + H2O ⇌ L-Malate | cytosol | 4.2.1.2 | fumA or fumC | -
Malate dehydrogenase | L-Malate + NAD+ ⇌ H+ + NADH + Oxaloacetate | cytosol | 1.1.1.37, 1.1.1.299 | mdh | -
Citrate synthase | Acetyl-CoA + H2O + Oxaloacetate → Citrate + CoA + H+ | cytosol | 2.3.3.16, 2.3.3.1, 2.3.3.3 | gltA | -
Aconitase (half-reaction A, Citrate hydro-lyase) | Citrate ⇌ Cis-Aconitate + H2O | cytosol | 4.2.1.3 | acnB or acnA | -
Aconitase (half-reaction B, Isocitrate hydro-lyase) | Cis-Aconitate + H2O ⇌ Isocitrate | cytosol | 4.2.1.3 | acnB or acnA | -
Isocitrate dehydrogenase (NADP) | Isocitrate + NADP+ ⇌ 2-Oxoglutarate + CO2 + NADPH | cytosol | 1.1.1.42 | icd | -
2-Oxogluterate dehydrogenase | 2-Oxoglutarate + CoA + NAD+ → CO2 + NADH + Succinyl-CoA | cytosol | 1.2.1.52, 2.3.1.61, 1.8.1.4, 1.2.4.2 | lpdA and sucA and sucB | -
Citrate lyase | Citrate → Acetate + Oxaloacetate | cytosol | 4.1.3.6 | (citF and citE and citD) and citX | -
Malate oxidase | L-Malate + O2 ⇌ Hydrogen peroxide + Oxaloacetate | cytosol | 1.1.5.4 | - | -
Malate dehydrogenase (ubiquinone 8 as acceptor) | L-Malate + Ubiquinone-8 → Oxaloacetate + Ubiquinol-8 | cytosol | - | mqo | -
Malate dehydrogenase (menaquinone 8 as acceptor) | L-Malate + Menaquinone 8 → Menaquinol 8 + Oxaloacetate | cytosol | - | mqo | -
Fumarate reductase | Fumarate + Menaquinol 8 → Menaquinone 8 + Succinate | cytosol | - | frdD and frdC and frdB and frdA | -

Genes: acnB, acnA, lpdA, sucA, sucB, citF, citE, citD, citX, gltA, frdD, frdC, frdB, frdA, fumA, fumC, icd, mdh, mqo, sucC, sucD